UMP biosynthesis via salvage pathway in Yersinia pestis (strain Pestoides F)

Class: Pyrimidine metabolism

Sub-pathway: UMP from uracil
Step 1 of 1: Uracil phosphoribosyltransferase, gene upp (YPDSF_2177), UniProt A4TMP2, EC 2.4.2.9
  UMP + diphosphate = 5-phospho-alpha-D-ribose 1-diphosphate + uracil [RHEA:13017]
  Cofactors: Mg(2+)
  Regulation: Allosterically activated by GTP.
  Evidence for the pathway: by sequence model

Sub-pathway: UMP from uridine
Step 1 of 1: Uridine kinase, gene udk (YPDSF_1452), UniProt A4TKM7, EC 2.7.1.48
  uridine + ATP = UMP + ADP + H(+) [RHEA:16825]
  cytidine + ATP = CMP + ADP + H(+) [RHEA:24674]
  Location: Cytoplasm
  Evidence for the pathway: by sequence model
